Met inactivation by S-allylcysteine suppresses the migration and invasion of nasopharyngeal cancer cells induced by hepatocyte growth factor
Met inactivation by S-allylcysteine suppresses the migration and invasion of nasopharyngeal cancer cells induced by hepatocyte growth factor. Oyeon Cho, et al. Radiat Oncol J. 2015 Dec;33(4):328-336. PMC4707216, F4

. S-allylcysteine (SAC) inhibited phosphorylation of Met in the Met-focal adhesion kinase (FAK) signaling pathway stimulated by hepatocyte growth factor. HNE1 showed direct phosphorylation between Met and FAK while HONE1 presented indirect phosphorylation via Src. HGF, hepatocyte growth factor; MMP, matrix metalloproteinase.

Candidate Homo sapiens genes, from OCR of the figure and alias matching: HGF, SRC, MMP2, MMP9
